SynGO synapse annotation of Dnm2
Organism: Rattus norvegicus
Type: Gene Ontology causal activity model
Rationale: Figure 4: Confocal imaging of hippocampal neuronal cultures with co-staining for Homer1c-mCherry and Dyn2-GFP (DNM2) show this protein is localized at the postsynapse. Instead of GFP tagging, endogenous DNM2 was also tagged using CRISPR/Cas-9. Figure 5: time-lapse experiments on neurons co-expressing Homer1c and fluorophore-tagged DNM2 showed high association with PSDs. Figure 6: to dissect the spatial organization of endocytic proteins relative to the clathrin structure at the endocytic zone (EZ), authors used two-color single-molecule localization microscopy (SMLM). Halo-CLCa co-transfected with GFP-tagged DNM2 showed that it was often distributed in smaller patches around and sometimes within the EZ marked by CLCa.. Experimental description: M&M: "Hippocampal cultures were prepared from brain of embryonic day 18 (E18) Wistar rats (both genders) as described before (Scheefhals et al., 2019)" "The knock-in constructs for GFP-Eps15, GFP-Itsn1 and GFP-Dyn2 were designed and cloned as described previously (Willems et al., 2020)" anti-Dyn2 (1:400, BD Biosciences Cat #610263, RRID:AB_397659)
Gene products: Dnm2

Annotated activities:
1. activity of Dnm2 [PMID 35072626]
   occurs in: postsynaptic endocytic zone (part of hippocampal formation) [PMID 35072626]